# release factor H-coupled RctB family protein
KEGG ortholog K18148
Symbol: rtcB

Pathways:
  beta-Lactam resistance (map01501)

Genes in model organisms:
  Pseudomonas aeruginosa PAO1: PA5471

Cross-references:
  COG: COG1690

References:
  Morita Y et al. Translational control of the antibiotic inducibility of the PA5471 gene required for mexXY multidrug efflux gene expression in Pseudomonas aeruginosa. J Bacteriol 191:4966-75 (2009) doi:10.1128/JB.00073-09
  Yamamoto M et al. Role of MexZ and PA5471 in transcriptional regulation of mexXY in Pseudomonas aeruginosa. Microbiology 155:3312-21 (2009) doi:10.1099/mic.0.028993-0
